Gm6460: innate immunity interactions
Curated in InnateDB. Organism: Mus musculus.

- Complex of 291 interactors (physical association; G3bp1 rna, Mug1 rna, Sepsecs rna, Kif24 rna, Rtn3 rna, Tmem210 rna, Bpifb5 rna, Bcas1 rna, Mamld1 rna, 4933411K16Rik rna, Mfge8 rna, Tead3 rna, Cope rna, P4htm rna, Dnttip1 rna, Rab11fip2 rna, Dnajc10 rna, Src rna, Fbxo28 rna, Fstl4 rna, Mrpl15 rna, Zc3h10 rna, Mob3b rna, Mt4 rna, Bdkrb1 rna, Hmox1 rna, 6030452D12Rik rna, Ubr3 rna, Ikbke rna, Ctnna1 rna, Dcaf7 rna, Kndc1 rna, Camk1g rna, Dcaf5 rna, Hira rna, Ranbp2 rna, Kpnb1 rna, Mink1 rna, BC025446 rna, 1700019G17Rik rna, Ddx17 rna, Taar9 rna, Pgf rna, Mapk8ip2 rna, Rps2 rna, Slc25a4 rna, Chid1 rna, Slc25a1 rna, Pycrl rna, Tmprss3 rna, Gm6460 rna, Draxin rna, Tnxb rna, Fus rna, Rangap1 rna, Stk17b rna, Gtpbp6 rna, Fgfr4 rna, Miox rna, 2310061C15Rik rna, Tnrc6c rna, Nlrc5 rna, Epn1 rna, Dlst rna, Neu1 rna, Asb13 rna, Rere rna, Luc7l2 rna, Srsf1 rna, Ccnc rna, Ebf4 rna, Chd4 rna, Mknk2 rna, Hadh rna, Scarf2 rna, 2310036O22Rik rna, Acsf2 rna, Cxcr4 rna, Ddi2 rna, Mtch2 rna, Zfp692 rna, Ifngr2 rna, March6 rna, Rundc3a rna, Snhg3 rna, Kpna2 rna, Sox15 rna, BC005537 rna, Hdac10 rna, Pcsk7 rna, Npm3 rna, Pfkl rna, Gabarap rna, Serpina10 rna, Ddx51 rna, Sdk2 rna, Csnk1g2 rna, Pi4ka rna, Rnf115 rna, Sumo3 rna, Gnpat rna, Masp2 rna, Tbrg4 rna, Vamp2 rna, Sdf2l1 rna, Alg9 rna, Cth rna, Parvg rna, Tssk5 rna, Sh3rf1 rna, Zranb2 rna, Sec24c rna, Recql5 rna, Psmd6 rna, Parl rna, Rsl24d1 rna, Rnf5 rna, Mdn1 rna, Rab4b rna, Rexo1 rna, Thumpd3 rna, Atp13a2 rna, Pou2af1 rna, Timm23 rna, Chd3 rna, Tmbim6 rna, Ifrd2 rna, Srsf5 rna, Gnas rna, Smg5 rna, Hnrnpab rna, Mal rna, Pex19 rna, Srpr rna, Rnf4 rna, Olfr1163 rna, Traf2 rna, Bap1 rna, Aspa rna, Shisa5 rna, Acaca rna, Ddx50 rna, Olfr684 rna, Rbx1 rna, Coq6 rna, Dtnb rna, Eif4g1 rna, Morc2a rna, Opn5 rna, Anapc2 rna, Lrrc33 rna, Rabggtb rna, Pdia6 rna, Tcf3 rna, Glt8d1 rna, Wdr61 rna, Inhbb rna, Adnp2 rna, Ilf3 rna, Ubp1 rna, Ranbp3 rna, R3hdm1 rna, Mcm7 rna, Xrn2 rna, Hiat1 rna, Mcm4 rna, Pa2g4 rna, P2rx4 rna, Dand5 rna, Slc29a1 rna, Elovl1 rna, Ccna2 rna, Rbm38 rna, Dtymk rna, Appbp2 rna, ORF61 rna, Mef2d rna, Mkrn1 rna, Tkt rna, Ddx49 rna, Dgkz rna, Amy1 rna, Nat10 rna, Ankzf1 rna, Cabin1 rna, Ptp4a2 rna, Lactb2 rna, Pml rna, Imp3 rna, Polr2d rna, Bst2 rna, Emd rna, 2010204K13Rik rna, D4Wsu53e rna, Lrrc71 rna, Rcl1 rna, Arhgap23 rna, Ahcy rna, Bhlhe40 rna, Cyb5r1 rna, Bag3 rna, Ivns1abp rna, Lphn1 rna, Ak2 rna, Spcs3 rna, Tug1 rna, Nedd8 rna, B4galt1 rna, Pitpnm2 rna, 2410001C21Rik rna, Actc1 rna, Rasal1 rna, Rnf123 rna, TDPOZ1 rna, 1300001I01Rik rna, Xrcc6bp1 rna, Rer1 rna, Cyb5b rna, Pcnp rna, Stmn1 rna, Nup62 rna, Gna11 rna, Ncapd2 rna, Dpp7 rna, Vipas39 rna, Arfgap1 rna, Cd72 rna, Mll2 rna, Klhdc2 rna, Mll3 rna, Rmnd1 rna, 2810008D09Rik rna, Wdr77 rna, Slc35c2 rna, Tlk2 rna, Pdcd6 rna, Irf3 rna, Rgl2 rna, Rrnad1 rna, Clk1 rna, BC005624 rna, Zcchc17 rna, Fermt3 rna, Dync1li1 rna, Ing4 rna, Ace rna, Mettl22 rna, Tef rna, Dnaja3 rna, Pafah1b3 rna, Pdcd11 rna, Atp2a1 rna, Sall1 rna, Ctsa rna, Atg4d rna, Rbm6 rna, Slc25a12 rna, Psmb7 rna, Dctn2 rna, Ino80 rna, Chtop rna, Fbxl3 rna, Bmi1 rna, Csnk1d rna, Arl1 rna, Clcn4-2 rna, Tuba3a rna, Oxct1 rna, Trim25 rna, Tbc1d23 rna, Pnp rna, Mbtd1 rna, Trim11 rna, Akt3 rna, Kif1c rna, Prpsap1 rna, Smap2 rna, Larp1 rna, Olfr456 rna, Supt4h1 rna, Spata2 rna, Uhrf1bp1l rna, Sae1 rna). rna immunoprecipitation, B cell, spleen, PMID 23553835